RHEA:12777: pteridine oxidase

Enzyme classification: EC 1.17.3.1, pteridine oxidase
Equation: 2-amino-4-hydroxypteridine + O2 = 2-amino-4,7-dihydroxypteridine + chemical entity
Left side:
- 2-amino-4-hydroxypteridine [2-aminopteridin-4-ol]: CHEBI:18265; formula C6H5N5O, charge 0; SMILES Nc1nc(O)c2nccnc2n1
- O2 [dioxygen]: CHEBI:15379; formula O2, charge 0; SMILES O=O
Right side:
- 2-amino-4,7-dihydroxypteridine [2-aminopteridine-4,7-diol]: CHEBI:16713; formula C6H5N5O2, charge 0; SMILES Nc1nc(O)c2ncc(O)nc2n1
- chemical entity: CHEBI:24431; formula , charge 0
Status: preliminary, not balanced.
Gene Ontology function: GO:0050227 pteridine oxidase activity
Cross-references: MetaCyc PTERIDINE-OXIDASE-RXN; KEGG R02816
Comment: Published in: Y.-N. Hong (1980) Detection of a pteridine oxidase in plants. Plant Sci. Lett., 18:169-175 The original reaction described by the NC-IUBMB is: 2-amino-4-hydroxypteridine + O2 = 2-amino-4,7-dihydroxypteridine + (?)
